Cnot1 (MGI:MGI:2442402)
GO-CAM causal activity model. Organism: Mus musculus.

Annotated activities:
- Cnot1 has protein binding; input Cnot6l [PMID 17452450]